# 6-Hydroxykaempferol
KEGG compound C10068

## Properties
  Formula: C15H10O7
  Exact mass: 302.0427
  Mol weight: 302.23

## Classification
  Lipids > PK  Polyketides > PK12 Flavonoids > PK1211 Flavones and Flavonols
  Phytochemical compounds > Flavonoids > Flavonoids > Flavonols

## Cross-references
  CAS: 4324-55-4
  PubChem: 12254
  LIPIDMAPS: LMPK12112860
  KNApSAcK: C00001051 C00024204
  NIKKAJI: J503.456F
